One_full_cell_with_dyn_ion_conc.ode (SBML model, repository matthiaskoenig/sbmlutils)

XPP model
This model was converted from XPP ode format to SBML using sbmlutils-0.1.5a6.
# # This is the one-cell model with dynamic ion concentrations used in # # E. Barreto and J.R. Cressman, "Ion Concentration Dynamics as a Mechanism for Neuronal Bursting", # Journal of Biological Physics 37, 361-373 (2011). # # Link to the paper: http://www.springerlink.com/content/v52215p195159211/ # Author-generated version available at: http://arxiv.org/abs/1012.3124 # # The variables are: # V=y[1]=V, the membrane voltage # n=y[2]=n, gating variable # h=y[3]=h, gating variable # Ko=y[4]=[K]_o, the extracellular potassium concentration # Nai=y[5]=[Na]_i, the intracellular sodium concentration # # The parameters of interest are # rho = strength of pumps # epsilon = diffusion constant for potassium diffusion from the extracellular space to the bath # kbath = bath potassium concentration # glia = strength of glia # beta = ratio of intra- to extra-cellular volume # # The remaining parameter is # gamma = unit conversion factor
par rho=1.25, epsilon=1.333333333, kbath=4.0, glia=66.666666666, beta=7.0 par gamma=0.044494542, tau=1000 par E_cl=-81.93864549, E_ca=120.0 par Cm=1.0, g_na=100.0, g_naL=0.0175, g_k=40.0, g_kL=0.05 par g_clL=0.05, g_ca=0.1, phi=3.0, I=0.0
########
alpha_n=0.01*(V+34.0)/(1.0-exp(-0.1*(V+34.0))) beta_n=0.125*exp(-(V+44.0)/80.0) alpha_m=0.1*(V+30.0)/(1.0-exp(-0.1*(V+30.0))) beta_m=4.0*exp(-(V+55.0)/18.0) alpha_h=0.07*exp(-(V+44.0)/20.0) beta_h=1.0/(1.0+exp(-0.1*(V+14.0)))
m_inf=alpha_m/(alpha_m+beta_m) Kin=158.0-Nai Naout=144.0-beta*(Nai-18.0) E_k=26.64*log((Ko/Kin)) E_na=26.64*log((Naout/Nai)) Ina=g_na*(m_inf*m_inf*m_inf)*h*(V-E_na)+g_naL*(V-E_na) Ik=g_k*n*n*n*n*(V-E_k)+g_kL*(V-E_k) Icl=g_clL*(V-E_cl) Itildepump=(rho/(1.0+exp((25.0-Nai)/3.0)))*(1/(1+exp(5.5-Ko))) Itildeglia=(glia/(1.0+exp((18.0-Ko)/2.5))) Itildediff=epsilon*(Ko-kbath)
# differential equations
V'=(1.0/Cm)*(-Ina-Ik-Icl+I) n'=phi*(alpha_n*(1-n)-beta_n*n) h'=phi*(alpha_h*(1-h)-beta_h*h) Ko'=(1/tau)*(gamma*beta*Ik-2.0*beta*Itildepump-Itildeglia-Itildediff) Nai'=(1/tau)*(-gamma*Ina-3.0*Itildepump)
####
init V=-50,n=0.08553,h=0.96859,Ko=7.8,Nai=15.5 @ TOTAL=10000,BOUND=10000 done
This file has been produced by sbmlutils.
Copyright © 2017 Matthias Koenig
Redistribution and use of any part of this model, with or without modification, are permitted provided that the following conditions are met:
Redistributions of this SBML file must retain the above copyright notice, this list of conditions and the following disclaimer.
Redistributions in a different form must reproduce the above copyright notice, this list of conditions and the following disclaimer in the documentation and/or other materials provided with the distribution.


Rules and equations
- d(V)/dt = 1 / Cm * (-Ina - Ik - Icl + I)
- d(n)/dt = phi * (alpha_n * (1 - n) - beta_n * n)
- d(h)/dt = phi * (alpha_h * (1 - h) - beta_h * h)
- d(Ko)/dt = 1 / tau * (gamma * beta * Ik - 2 * beta * Itildepump - Itildeglia - Itildediff)
- d(Nai)/dt = 1 / tau * ((-gamma) * Ina - 3 * Itildepump)
- alpha_n = 0.01 * (V + 34) / (1 - exp((-0.1) * (V + 34)))
- beta_n = 0.125 * exp((-(V + 44)) / 80)
- alpha_m = 0.1 * (V + 30) / (1 - exp((-0.1) * (V + 30)))
- beta_m = 4 * exp((-(V + 55)) / 18)
- alpha_h = 0.07 * exp((-(V + 44)) / 20)
- beta_h = 1 / (1 + exp((-0.1) * (V + 14)))
- m_inf = alpha_m / (alpha_m + beta_m)
- Kin = 158 - Nai
- Naout = 144 - beta * (Nai - 18)
- E_k = 26.64 * log10(Ko / Kin)
- E_na = 26.64 * log10(Naout / Nai)
- Ina = g_na * m_inf * m_inf * m_inf * h * (V - E_na) + g_naL * (V - E_na)
- Ik = g_k * n * n * n * n * (V - E_k) + g_kL * (V - E_k)
- Icl = g_clL * (V - E_cl)
- Itildepump = rho / (1 + exp((25 - Nai) / 3)) * 1 / (1 + exp(5.5 - Ko))
- Itildeglia = glia / (1 + exp((18 - Ko) / 2.5))
- Itildediff = epsilon * (Ko - kbath)
- t = time

Functions
- max(x, y) = {x if x > y; otherwise y}
- min(x, y) = {x if x < y; otherwise y}
- heav(x) = {0 if x < 0; 0.5 if x = 0; 1 if x > 0}
- mod(x, y) = {x - y * ceiling(x / y) if x < 0 xor y < 0; otherwise x - y * floor(x / y)}

Parameters
rho = 1.25; epsilon = 1.33333; kbath = 4; glia = 66.6667; beta = 7; gamma = 0.0444945; tau = 1000; E_cl = -81.9386; E_ca = 120; Cm = 1; g_na = 100; g_naL = 0.0175
g_k = 40; g_kL = 0.05; g_clL = 0.05; g_ca = 0.1; phi = 3; I = 0; V = -50; n = 0.08553; h = 0.96859; Ko = 7.8; Nai = 15.5